Pathway: CTP biosynthesis via de novo pathway
Organism: Anaplasma marginale (strain St. Maries)

Class: Pyrimidine metabolism

Sub-pathway: UDP from UMP (UMPK route)
Step 1 of 1: Uridylate kinase, gene pyrH (AM128), UniProt Q5PBQ6, EC 2.7.4.22
  UMP + ATP = UDP + ADP [RHEA:24400]
  Regulation: Inhibited by UTP.
  Location: Cytoplasm
  Function: Catalyzes the reversible phosphorylation of UMP to UDP.
  Evidence for the pathway: by sequence model

Sub-pathway: CTP from UDP
Step 2 of 2: CTP synthase, gene pyrG (AM018), UniProt Q5PBX6, EC 6.3.4.2
  UTP + L-glutamine + ATP + H2O = CTP + L-glutamate + ADP + phosphate + 2 H(+) [RHEA:26426]
  L-glutamine + H2O = L-glutamate + NH4(+) [RHEA:15889]
  UTP + NH4(+) + ATP = CTP + ADP + phosphate + 2 H(+) [RHEA:16597]
  Regulation: Allosterically activated by GTP, when glutamine is the substrate; GTP has no effect on the reaction when ammonia is the substrate. The allosteric effector GTP functions by stabilizing the protein conformation that binds the tetrahedral intermediate(s) formed during glutamine hydrolysis. Inhibited by the product CTP, via allosteric rather than competitive inhibition.
  Function: Catalyzes the ATP-dependent amination of UTP to CTP with either L-glutamine or ammonia as the source of nitrogen. Regulates intracellular CTP levels through interactions with the four ribonucleotide triphosphates.
  Evidence for the pathway: by sequence model
